A KEGG ortholog group

Reactions catalysed:
- ATP + L-Asparagine + tRNA(Asn) <=> AMP + Diphosphate + L-Asparaginyl-tRNA(Asn) (R03648)

Pathways:
- Aminoacyl-tRNA biosynthesis (map00970)

Diseases:
- Deafness, autosomal recessive (H00605)
- Combined oxidative phosphorylation deficiency (H00891)
- Neurodevelopmental disorder with aminoacyl-tRNA synthetase defect (H02709)

Functional classification:
- KEGG Orthology (KO) > Brite Hierarchies > Protein families: metabolism > Amino acid related enzymes
- KEGG Orthology (KO) > Brite Hierarchies > Protein families: genetic information processing > Transfer RNA biogenesis
- Enzymes > 6. Ligases > 6.1  Forming carbon-oxygen bonds > 6.1.1  Ligases forming aminoacyl-tRNA and related compounds > 6.1.1.22  asparagine---tRNA ligase
- Amino acid related enzymes > Aminoacyl-tRNA synthetase > Class II (A)
- Transfer RNA biogenesis > Eukaryotic type > Aminoacyl-tRNA synthetases (AARSs) > Other AARSs
- Transfer RNA biogenesis > Prokaryotic type > Aminoacyl-tRNA synthetases (AARSs) > Other AARSs
- Aminoacyl-tRNA synthetases [br01613.html] > Aminoacyl-tRNA synthetases in prokaryotes and eukaryotes

Name of this ortholog: asparaginyl-tRNA synthetase
KEGG ortholog K01893
Symbol: NARS, asnS
EC: 6.1.1.22

Genes in model organisms:
- Homo sapiens (human): NARS1, NARS2
- Mus musculus (house mouse): Nars2, Nars1
- Drosophila melanogaster (fruit fly): AsnRS, AsnRS-m
- Caenorhabditis elegans (nematode): nars-1, nars-2
- Saccharomyces cerevisiae (budding yeast): SLM5, DED81
- Arabidopsis thaliana (thale cress): SYNC3, NS2, NS1, SYNC1
- Escherichia coli K-12 MG1655: asnS
- Bacillus subtilis subsp. subtilis 168: asnC
- Rattus norvegicus (rat): Nars1, Nars2
- Danio rerio (zebrafish): nars2, nars1
- Schizosaccharomyces pombe (fission yeast): slm5, nrs1
- Oryza sativa japonica (Japanese rice): 4325717, 4343250, 4352065
- Synechocystis sp. PCC 6803: asnS

Cross-references:
- COG: COG0017
- GO: 0004816

References:
- Beaulande M et al. Human cytosolic asparaginyl-tRNA synthetase: cDNA sequence, functional expression in Escherichia coli and characterization as human autoantigen. Nucleic Acids Res 26:521-4 (1998) PMID:9421509
- Park SG et al. Aminoacyl tRNA synthetases and their connections to disease. Proc Natl Acad Sci U S A 105:11043-9 (2008) doi:10.1073/pnas.0802862105
